TCL1B (T-cell leukemia/lymphoma 1B)
Signalling relations curated in SPIKE. Organism: Homo sapiens.

- Interacts with: TNPO2 (IP) [PMID 16169070]